beta-citrylglutamate synthase
Rhea reaction RHEA:40043

Enzyme classification: EC 6.3.1.17, beta-citrylglutamate synthase
Equation: citrate + L-glutamate + ATP = beta-citrylglutamate + ADP + phosphate + H(+)
Left side:
- citrate [citrate(3−)]: CHEBI:16947; formula C6H5O7, charge -3; SMILES O=C([O-])CC(O)(CC(=O)[O-])C(=O)[O-]
- L-glutamate [L-glutamate(1−)]: CHEBI:29985; formula C5H8NO4, charge -1; SMILES [NH3+][C@@H](CCC(=O)[O-])C(=O)[O-]
- ATP [ATP(4−)]: CHEBI:30616; formula C10H12N5O13P3, charge -4; SMILES Nc1ncnc2c1ncn2[C@@H]1O[C@H](COP(=O)([O-])OP(=O)([O-])OP(=O)([O-])[O-])[C@@H](O)[C@H]1O
Right side:
- beta-citrylglutamate [β-citrylglutamate(4−)]: CHEBI:76942; formula C11H11NO10, charge -4; SMILES O=C([O-])CC[C@H](NC(=O)C(O)(CC(=O)[O-])CC(=O)[O-])C(=O)[O-]
- ADP [ADP(3−)]: CHEBI:456216; formula C10H12N5O10P2, charge -3; SMILES Nc1ncnc2c1ncn2[C@@H]1O[C@H](COP(=O)([O-])OP(=O)([O-])[O-])[C@@H](O)[C@H]1O
- phosphate [hydrogenphosphate]: CHEBI:43474; formula HO4P, charge -2; SMILES O=P([O-])([O-])O
- H(+) [hydron]: CHEBI:15378; formula H, charge 1; SMILES [H+]
Reaction SMILES (left to right): O=C([O-])CC(O)(CC(=O)[O-])C(=O)[O-].[NH3+][C@@H](CCC(=O)[O-])C(=O)[O-].NC1=NC=NC2=C1N=CN2[C@@H]1O[C@H](COP(=O)([O-])OP(=O)([O-])OP(=O)([O-])[O-])[C@@H](O)[C@H]1O>>O=C([O-])CC[C@H](NC(=O)C(O)(CC(=O)[O-])CC(=O)[O-])C(=O)[O-].NC1=NC=NC2=C1N=CN2[C@@H]1O[C@H](COP(=O)([O-])OP(=O)([O-])[O-])[C@@H](O)[C@H]1O.O=P([O-])([O-])O.[H+]
Status: approved, chemically balanced.
Cross-references: MetaCyc RXN-15266; KEGG R10677

Enzymes curated in Swiss-Prot (4 proteins, 4 organisms):
- Mus musculus (Mouse): Rimklb, Beta-citrylglutamate synthase B (Q80WS1; experimental; PMID:20643647, PMID:20657015)
- Bos taurus (Bovine): RIMKLB, Beta-citrylglutamate synthase B (Q0VCE9; by similarity)
- Danio rerio (Zebrafish) (Brachydanio rerio): rimklb, Beta-citrylglutamate synthase B (Q66HZ2; by similarity)
- Homo sapiens (Human): RIMKLB, Beta-citrylglutamate synthase B (Q9ULI2; by similarity)

Literature: PMID:20657015
